MNXR118834: reaction in the MetaNetX namespace

Reaction: pilosin + formaldehyde + CO2 + succinate = 2-oxoglutarate + 8-hydroxysalvigenin + O2
Mass and charge balanced.
Compounds:
- pilosin (MNXM129692; chebi:174456), C17H14O7, charge 0, SMILES COC1=CC=C(C2=CC(=O)C3=C(O2)C(O)=C(O)C(OC)=C3O)C=C1
- formaldehyde (MNXM1364673; chebi:16842), CH2O, charge 0, SMILES [H]C([H])=O
- CO2 (MNXM13; chebi:16526), CO2, charge 0, SMILES O=C=O
- succinate (MNXM25; chebi:30031), C4H4O4, charge -2, SMILES O=C([O-])CCC(=O)[O-]
- 2-oxoglutarate (MNXM1368744; chebi:16810), C5H4O5, charge -2, SMILES O=C([O-])CCC(=O)C(=O)[O-]
- 8-hydroxysalvigenin (MNXM73027; chebi:192704), C18H16O7, charge 0, SMILES COC1=CC=C(C2=CC(=O)C3=C(O2)C(O)=C(OC)C(OC)=C3O)C=C1
- O2 (MNXM735438; chebi:15379), O2, charge 0, SMILES O=O
EC numbers: 1.14.11

The same reaction in each source database:
- MetaCyc RXN-14656: 8-hydroxy-salvigenin + 2-oxoglutarate + dioxygen => pilosin + formaldehyde + succinate + CO2
- Rhea 73511: 8-hydroxysalvigenin + 2-oxoglutarate + O2 = pilosin + formaldehyde + succinate + CO2
- ModelSEED rxn47762: O2 + 2-Oxoglutarate + 4H-1-benzopyran-4-one, 5,8-dihydroxy-6,7-dimethoxy-2-(4-methoxyphenyl)- = CO2 + Succinate + Formaldehyde + 4H-1-benzopyran-4-one, 5,7,8-trihydroxy-6-methoxy-2-(4-methoxyphenyl)-
